MCM3: innate immunity interactions
Curated in InnateDB. Organism: Homo sapiens.

- Cleavage reaction involving MCM3 and Casp7 (cleavage; Casp7 as enzyme, MCM3 as enzyme target). protease assay, PMID 18667412
- Complex of 9 interactors (physical association). anti bait coimmunoprecipitation, epithelial cell, cervical cancer cell line, PMID 24299456